# DCN mutation
KEGG variant 1634v1, Homo sapiens
Type: Loss of function
Gene: DCN  decorin isoform a preproprotein

[Variations]
  mutations; OmimVar: 125255

[Networks]
  Cytoskeleton in muscle cells (nt06539)

[Diseases]
  Congenital stromal corneal dystrophy (H00958)

[References]
  Bredrup C et al. Congenital stromal dystrophy of the cornea caused by a mutation in the decorin gene. Invest Ophthalmol Vis Sci 46:420-6 (2005) PMID:15671264
